Category: Serine esterase
Organism: Homo sapiens
Source: UniProt family, family

Members (4):
- ABHD12, ABHD12B, ABHD13, PAFAH2